Receptor: Wnt1
Organism: Mus musculus
Protein name: Proto-oncogene Wnt-1

Ligands in cell-cell communication lists:
A0A0R4J001: listed by OmniPath ligrecextra; inhibition
B1ASC1: listed by OmniPath ligrecextra; stimulation; PMID 17976036
Cer1 (Cerberus): listed by OmniPath ligrecextra; inhibition
Dkk1 (Dickkopf-related protein 1): listed by OmniPath ligrecextra; inhibition; PMID 11448771, 17804805, 22807036
Dkk2 (Dickkopf-related protein 2): listed by OmniPath ligrecextra; inhibition
Dkk4 (Dickkopf-related protein 4): listed by OmniPath ligrecextra; inhibition
Draxin (Draxin): listed by OmniPath ligrecextra; inhibition
Frzb (Secreted frizzled-related protein 3): listed by OmniPath ligrecextra; stimulation; PMID 9326585, 23331499
Igfbp4 (Insulin-like growth factor-binding protein 4): listed by OmniPath ligrecextra; inhibition
Notum (Palmitoleoyl-protein carboxylesterase NOTUM): listed by OmniPath ligrecextra; inhibition
Porcn (Protein-serine O-palmitoleoyltransferase porcupine): listed by OmniPath ligrecextra; stimulation; PMID 10866835
Rspo2 (R-spondin-2): listed by OmniPath ligrecextra; stimulation; PMID 17976036
Rspo3 (R-spondin-3): listed by OmniPath ligrecextra; stimulation; PMID 17976036
Rspo4 (R-spondin-4): listed by OmniPath ligrecextra; stimulation
Serpinf1 (Pigment epithelium-derived factor): listed by OmniPath ligrecextra; inhibition
Sfrp1 (Secreted frizzled-related protein 1): listed by OmniPath ligrecextra; stimulation; PMID 10347172, 10523516, 21071413, 23331499, 18988627
Sfrp2 (Secreted frizzled-related protein 2): listed by OmniPath ligrecextra; inhibition; PMID 10654605
Sfrp4 (Secreted frizzled-related sequence protein 4): listed by OmniPath ligrecextra; inhibition
Sost (Sclerostin): listed by OmniPath ligrecextra; inhibition
Sostdc1 (Sclerostin domain-containing protein 1): listed by OmniPath ligrecextra; inhibition
Wif1 (Wnt inhibitory factor 1): listed by OmniPath ligrecextra